# SMAD2
Type: protein
Organism: Homo sapiens
Identifier: Q15796
Protein name: SMAD family member 2

Curated causal relations that act on it:
- BMP2 (Bone morphogenetic protein 2) up-regulates SMAD2 (indirect).
  Evidence (PMID 21793042; Homo sapiens): Upon bmp binding to the bmpr-ii, bmpr-i is recruited to form an activated quaternary complex, which then phosphorylates and activates intracellular smad proteins. Receptor smads bind to a co-smad and translocate to the nucleus to serve as transcription factors.
- FBN1 (Fibrillin-1) up-regulates the activity of SMAD2 (indirect).
  Evidence (PMID 17242066; Homo sapiens; Regulation): Fibrillin-1 sequence encoded by exons 44-49 releases endogenous TGFbeta1, thereby stimulating TGFbeta receptor-mediated Smad2 signaling.
- HGS (Hepatocyte growth factor-regulated tyrosine kinase substrate) up-regulates SMAD2 (indirect).
  Evidence (PMID 11094085; Homo sapiens): Hgs and sara, are prerequisites for receptor-mediated activation of smad2
- CBP/p300 (complex: EP300, CREBBP) up-regulates the activity of SMAD2 by acetylation at Lys19 (VKRLLGWkKSAGGSG).
  Evidence (PMID 17074756; Homo sapiens, HeLa cell, HEK-293T cell, HaCaT cell): We demonstrate that both smad2 and smad3 are acetylated by the coactivators p300 and cbp in a tgfbeta-dependent manner. To identify the specific lysine residue acetylated by p300, lys19, and lys20 in smad2(fl) were mutated individually and subjected to p300-mediated acetylation following expression in 293t cells. Mutation of lys19 blocked the p300-mediated acetylation of smad2(fl), whereas mutation of lys20 had no effect (fig. 2b), suggesting that lys19 is the preferred site for p300-mediated acetylation of smad2(fl).
- KAT2B (Histone acetyltransferase KAT2B) up-regulates SMAD2 by acetylation at Lys19 (VKRLLGWkKSAGGSG); acting in P300/PCAF.
  Evidence (PMID 17074756; Homo sapiens): We demonstrate that both smad2 and smad3 are acetylated by the coactivators p300 and cbp in a tgfbeta-dependent manner. Smad2 is also acetylated by p/caf. The acetylation of smad2 was significantly higher than that of smad3. Lys(19) in the mh1 domain was identified as the major acetylated residue in both the long and short isoform of smad2.....acetylation of the short isoform of smad2 improves its dna binding activity in vitro and enhances its association with target promoters in vivo, thereby augmenting its transcriptional activity
- P300/PCAF (complex: EP300, CREBBP, KAT2B) up-regulates the activity of SMAD2 by acetylation at Lys19 (VKRLLGWkKSAGGSG).
  Evidence (PMID 17074756; Homo sapiens): Acetylation of the short isoform of Smad2 improves its DNA binding activity in vitro and enhances its association with target promoters in vivo, thereby augmenting its transcriptional activity. Smad2(FL) and Smad2(_E3) were also acetylated by P/CAF in vivo and the acetylation of both proteins was lost following mutation of Lys19 (Fig. 2D), suggesting that Lys19 in Smad2 is also targeted by P/CAF.
- FOXH1 (Forkhead box protein H1) up-regulates the activity of SMAD2 by binding.
  Evidence (PMID 9858566; Homo sapiens, COS-1 cell): FAST-2 also interacts directly with Smad2, a cytoplasmic protein which is translocated to the nucleus in response to TGF-beta, and forms a multimeric complex with Smad2 and Smad4 on the activin response element, a high-affinity binding site for FAST-1.
- KAT2A (Histone acetyltransferase KAT2A) up-regulates SMAD2 by binding; acting in P300/PCAF.
  Evidence (PMID 15009097; Homo sapiens, breast cancer cell): Gcn5 functions like pcaf, in that it binds to tgf-beta-specific r-smads, and enhances transcriptional activity induced by tgf-beta. In addition, gcn5, but not pcaf, interacts with r-smads for bone morphogenetic protein (bmp) signalling pathways, and enhances bmp-induced transcriptional activity, suggesting that gcn5 and pcaf have distinct physiological functions in vivo.
- P300/PCAF (complex: EP300, CREBBP, KAT2B) up-regulates SMAD2 by binding.
  Evidence (PMID 15009097; Homo sapiens, breast cancer cell): Gcn5 functions like pcaf, in that it binds to tgf-beta-specific r-smads, and enhances transcriptional activity induced by tgf-beta. In addition, gcn5, but not pcaf, interacts with r-smads for bone morphogenetic protein (bmp) signalling pathways, and enhances bmp-induced transcriptional activity, suggesting that gcn5 and pcaf have distinct physiological functions in vivo.
- PML (Protein PML) up-regulates the activity of SMAD2 by binding.
  Evidence (PMID 15356634; Homo sapiens): Cytoplasmic pml physically interacts with smad2/3 and sara (smad anchor for receptor activation) and is required for association of smad2/3 with sara and for the accumulation of sara and tgf-beta receptor in the early endosome.
- PML (Protein PML) up-regulates SMAD2 by binding.
  Evidence (PMID 15356634; Homo sapiens): Cytoplasmic pml physically interacts with smad2/3 and sara (smad anchor for receptor activation) and is required for association of smad2/3 with sara and for the accumulation of sara and tgf-beta receptor in the early endosome.
- SMAD2 (SMAD family member 2) up-regulates the activity of SMAD2 by binding.
  Evidence (PMID 9670020; Homo sapiens): Smad2 and Smad3 form homo-oligomers upon phosphorylation by the constitutively active TGF-beta type I receptor, and this oligomerization does not require Smad4
- TRIM33 (E3 ubiquitin-protein ligase TRIM33) up-regulates the activity of SMAD2 by binding.
  Evidence (PMID 16751102; Homo sapiens, hematopoietic cell, mesenchymal cell, epithelial cell): The ubiquitious nuclear protein transcriptional intermediary factor 1gamma (tif1gamma) selectively binds receptor-phosphorylated smad2/3 in competition with smad4. Rapid and robust binding of tif1gamma to smad2/3 occurs in hematopoietic, mesenchymal, and epithelial cell types in response to tgfbeta. Tif1gamma mediates the differentiation response while smad4 mediates the antiproliferative response with smad2/3 participating in both responses.
- WWTR1 (WW domain-containing transcription regulator protein 1) up-regulates SMAD2 by binding.
  Evidence (PMID 21084559; Homo sapiens): Taz has been shown to interact with smad2 and smad3 through its coiled-coil region, and to be important in maintaining the nuclear localization of smad2 and smad3 as well as the expression of their target genes in response to tgf-b signaling and, thus, in the maintenance of human esc self-renewal.
- WWTR1 (WW domain-containing transcription regulator protein 1) up-regulates the activity of SMAD2 by binding.
  Evidence (PMID 21084559; Homo sapiens): Taz has been shown to interact with smad2 and smad3 through its coiled-coil region, and to be important in maintaining the nuclear localization of smad2 and smad3 as well as the expression of their target genes in response to tgf-b signaling and, thus, in the maintenance of human esc self-renewal.
- YAP/TAZ (protein family) up-regulates the activity of SMAD2 by binding.
  Evidence (PMID 25287865; Homo sapiens): YAP and TAZ were repeatedly isolated as binding proteins for Smads, key transducer of the TGF- and BMP signaling pathways (2, 207, 208). Cytoplasmic YAP/TAZ participate in Smad2/3 cytoplasmic retention, even overruling the ef- fects of high levels of TGF- ligands
- UCHL5 (Ubiquitin carboxyl-terminal hydrolase isozyme L5) up-regulates SMAD2 by deubiquitination.
  Evidence (PMID 16027725; Homo sapiens): Here, we report a novel interaction between smads and ubiquitin c-terminal hydrolase uch37, a deubiquitinating enzyme that could potentially reverse smurf-mediated ubiquitination. In gst pull down experiments, uch37 bound weakly to smad2 and smad3, and bound very strongly to smad7 in a region that is distinct from the -py- motif in smad7 that interacts with smurf ubiquitin ligases
- UCHL5 (Ubiquitin carboxyl-terminal hydrolase isozyme L5) up-regulates the activity of SMAD2 by deubiquitination.
  Evidence (PMID 16027725; Homo sapiens): Here, we report a novel interaction between smads and ubiquitin c-terminal hydrolase uch37, a deubiquitinating enzyme that could potentially reverse smurf-mediated ubiquitination. In gst pull down experiments, uch37 bound weakly to smad2 and smad3, and bound very strongly to smad7 in a region that is distinct from the -py- motif in smad7 that interacts with smurf ubiquitin ligases
- ACVR1B (Activin receptor type-1B) up-regulates the activity of SMAD2 by phosphorylation.
  Evidence (PMID 14517293; Mus musculus): ActRIIB, and then partners with a type I receptor, either activin receptor-like kinase 4 (ALK4 or ActRIB) or ALK5 (T²RI), to induce phosphorylation of Smad2/Smad3 and activate a TGF-²-like signaling pathway
  Evidence (PMID 11389842; Homo sapiens; Indirect_regulation of phosphorylation): Nodal Induces Smad Phosphorylation through ALK4 in a Cripto-Dependent Manner
- ACVR2A (Activin receptor type-2A) up-regulates the activity of SMAD2 by phosphorylation.
  Evidence (PMID 34003511; Homo sapiens): In ACVR2A/B dKO parental cells, only ACVR2A , but not ACVR2A , could rescue both pSMAD2 and pSMAD1/5 (Fig 4B). In marked contrast, in ACVR2A/B dKO HOM1 cells, ACVR2A restored SMAD1/5 phosphorylation, but not SMAD2 phosphorylation (Fig 4C).
- ACVR2B (Activin receptor type-2B) up-regulates the activity of SMAD2 by phosphorylation.
  Evidence (PMID 21966641; Mus musculus): It has been suggested that binding of myostatin to the ActRIIB results in the phosphorylation of two serine residues of Smad2 or Smad3 at COOH domains
- ERK1/2 (protein family: MAPK3, MAPK1) up-regulates SMAD2 by phosphorylation at Ser245 (NQSMDTGsPAELSPT), Ser255 (ELSPTTLsPVNHSLD), Ser250 (TGSPAELsPTTLSPV), Thr8 (MSSILPFtPPVVKRL), Thr220 (QSNYIPEtPPPGYIS).
  Evidence (PMID 10197981; Homo sapiens, lung, breast): These results suggest that oncogenic ras, acting through mek1 and erk kinases, induces the phosphorylation of smad2 and smad3 .we show that phosphorylation of smad2, a mediator of the activin/transforming growth factor-beta signal, by activated extracellular signal-regulated kinase 1 (erk1) increases the amount of smad2 protein and leads to enhanced transcriptional activity
  Evidence (PMID 26194464; Homo sapiens): Taken together, ERK-mediated Smad2 linker phosphorylation is responsible for TH17 differentiation
  Evidence (PMID 12193595; Homo sapiens, lung): These results suggest that oncogenic ras, acting through mek1 and erk kinases, induces the phosphorylation of smad2 and smad3 .we show that phosphorylation of smad2, a mediator of the activin/transforming growth factor-beta signal, by activated extracellular signal-regulated kinase 1 (erk1) increases the amount of smad2 protein and leads to enhanced transcriptional activity
  Evidence (PMID 12193595; Homo sapiens, lung): Phosphorylation of smad2 by erk increases its transcriptional activity /thr220 and ser245, ser250, and ser255 were possible phosphorylation sites. The phosphorylation of peak a peptide by erk1 is consistent with that prediction.
- Gbeta (protein family: GNB5, GNB3, GNB1, GNB2, GNB4) up-regulates SMAD2 by phosphorylation.
  Evidence (PMID 10197981; Homo sapiens, lung, breast; inferred from 70% family members): These results suggest that oncogenic ras, acting through mek1 and erk kinases, induces the phosphorylation of smad2 and smad3 .we show that phosphorylation of smad2, a mediator of the activin/transforming growth factor-beta signal, by activated extracellular signal-regulated kinase 1 (erk1) increases the amount of smad2 protein and leads to enhanced transcriptional activity
- MAP3K1 (Mitogen-activated protein kinase kinase kinase 1) up-regulates the activity of SMAD2 by phosphorylation.
  Evidence (PMID 10647776; Homo sapiens): As yet, the apparent discrepancy between these and above data is not clear, but obviously the type of cell under study and the cellular context may play an important role.In endothelial cells, Smad2 activity is stimulated by MEKK1, a component of the Stress Activated Protein Kinase and c-Jun N terminal kinase (SAPK and JNK) pathway. Phosphorylation of Smad2 by MEKK1 increased its association with Smad4, its nuclear accumulation and its transcription induction activity .
- MAPK1 (Mitogen-activated protein kinase 1) up-regulates SMAD2 by phosphorylation at Ser250 (TGSPAELsPTTLSPV), Ser255 (ELSPTTLsPVNHSLD), Thr220 (QSNYIPEtPPPGYIS), Ser245 (NQSMDTGsPAELSPT).
  Evidence (PMID 12193595; Homo sapiens, lung): Phosphorylation of smad2 by erk increases its transcriptional activity /thr220 and ser245, ser250, and ser255 were possible phosphorylation sites. The phosphorylation of peak a peptide by erk1 is consistent with that prediction.
  Evidence (PMID 12193595; Homo sapiens, lung): We show that phosphorylation of smad2, a mediator of the activin/transforming growth factor-beta signal, by activated extracellular signal-regulated kinase 1 (erk1) increases the amount of smad2 protein and leads to enhanced transcriptional activity.
- MAPK3 (Mitogen-activated protein kinase 3) up-regulates SMAD2 by phosphorylation at Ser250 (TGSPAELsPTTLSPV), Thr220 (QSNYIPEtPPPGYIS), Ser255 (ELSPTTLsPVNHSLD), Ser245 (NQSMDTGsPAELSPT), Thr8 (MSSILPFtPPVVKRL).
  Evidence (PMID 12193595; Homo sapiens, lung): These results suggest that oncogenic ras, acting through mek1 and erk kinases, induces the phosphorylation of smad2 and smad3 .we show that phosphorylation of smad2, a mediator of the activin/transforming growth factor-beta signal, by activated extracellular signal-regulated kinase 1 (erk1) increases the amount of smad2 protein and leads to enhanced transcriptional activity
  Evidence (PMID 10197981; Homo sapiens, lung, breast): These results suggest that oncogenic ras, acting through mek1 and erk kinases, induces the phosphorylation of smad2 and smad3 .we show that phosphorylation of smad2, a mediator of the activin/transforming growth factor-beta signal, by activated extracellular signal-regulated kinase 1 (erk1) increases the amount of smad2 protein and leads to enhanced transcriptional activity
  Evidence (PMID 19115199; Homo sapiens): These results suggest that oncogenic ras, acting through mek1 and erk kinases, induces the phosphorylation of smad2 and smad3 .we show that phosphorylation of smad2, a mediator of the activin/transforming growth factor-beta signal, by activated extracellular signal-regulated kinase 1 (erk1) increases the amount of smad2 protein and leads to enhanced transcriptional activity
- MAPK3 (Mitogen-activated protein kinase 3) up-regulates the activity of SMAD2 by phosphorylation at Thr8 (MSSILPFtPPVVKRL).
  Evidence (PMID 19115199; Homo sapiens): These results suggest that oncogenic ras, acting through mek1 and erk kinases, induces the phosphorylation of smad2 and smad3 .we show that phosphorylation of smad2, a mediator of the activin/transforming growth factor-beta signal, by activated extracellular signal-regulated kinase 1 (erk1) increases the amount of smad2 protein and leads to enhanced transcriptional activity
  Evidence (PMID 10197981; Homo sapiens, lung, breast): These results suggest that oncogenic ras, acting through mek1 and erk kinases, induces the phosphorylation of smad2 and smad3 .we show that phosphorylation of smad2, a mediator of the activin/transforming growth factor-beta signal, by activated extracellular signal-regulated kinase 1 (erk1) increases the amount of smad2 protein and leads to enhanced transcriptional activity
  Evidence (PMID 12193595; Homo sapiens): We show that phosphorylation of Smad2, a mediator of the activin/transforming growth factor-beta signal, by activated extracellular signal-regulated kinase 1 (ERK1) increases the amount of Smad2 protein and leads to enhanced transcriptional activity.[] A site of ERK-dependent phosphorylation on Smad2 was located to Thr8
- PIM1 (Serine/threonine-protein kinase pim-1) up-regulates the activity of SMAD2 by phosphorylation.
  Evidence (PMID 29472550; Homo sapiens): We further showed that PIM1 could interact with and phosphorylate Smad2 or Smad3 in the nucleus to induce transcription factor (ZEB1, ZEB2, Snail1, Snail2 and Twist) expression and EMT.
- TGFBR1 (TGF-beta receptor type-1) up-regulates the activity of SMAD2 by phosphorylation at Ser467 (SVRCSSMs), Ser465 (SPSVRCSsMS).
  Evidence (PMID 9346908; Chlorocebus aethiops): Recently, it was demonstrated that Smad2 interacts transiently with and is a direct substrate of the transforming growth factor-beta (TGF-beta) type I receptor, TbetaRI. Phosphorylation sites on Smad2 were localized to a carboxyl-terminal fragment containing three serine residues at positions 464, 465, and 467. These results indicate that receptor-dependent phosphorylation of Smad2 on serines 465 and 467 is required in mammalian cells to permit association with Smad4 and to propagate TGF-_ signals.
  Evidence (PMID 10973958; Homo sapiens, macrophage): The pathway restricted (r)Smads (e.g. Smad1, 2, 3, and 5) are serine/threonine kinase activated proteins that interact in an unphosphorylated state with a TGF-b superfamily receptor. Upon ligand binding they are phosphorylated by the receptor and released.
  Evidence (PMID 9346908; Chlorocebus aethiops, COS-1 cell): Recently, it was demonstrated that Smad2 interacts transiently with and is a direct substrate of the transforming growth factor-_ (TGF-_) type I receptor, T_RI. Phosphorylation sites on smad2 were localized to a carboxyl-terminal fragment containing three serine residues at positions 464, 465, and 467. In this report, we show that T_RI specifically phosphorylates Smad2 on serines 465 and 467.These results indicate that receptor-dependent phosphorylation of Smad2 on serines 465 and 467 is required in mammalian cells to permit association with Smad4 and to propagate TGF-_ signals.
- WNK1 (Serine/threonine-protein kinase WNK1) up-regulates the quantity of SMAD2 by phosphorylation.
  Evidence (PMID 28236964; Homo sapiens): In addition, WNK1 and WNK4 can phosphorylate Smad2, and silencing of WNK1 reduces Smad2 protein levels in HeLa cells, suggesting that WNKs have complex effects on TGFbeta signaling, which itself can promote cancer or act in a tumor suppressing manner.
- ZFYVE9 (Zinc finger FYVE domain-containing protein 9) up-regulates the activity of SMAD2 by relocalization.
  Evidence (PMID 20515759; Homo sapiens): Smad anchor for receptor activation (SARA) is known as Smad cofactor that interacts directly with Smad2/3 and functions to recruit Smad2/3 to the TGF-beta receptor.
- GGCX (Vitamin K-dependent gamma-carboxylase) increases the expression of SMAD2 by transcriptional regulation (indirect).
  Evidence (PMID 31539109; Rattus norvegicus): GGCX can regulate osteoporosis via promoting the TGFβ/smad signaling pathway, facilitating BMSCs osteogenic differentiation, and inhibiting BMSCs adipogenic differentiation. The transfection of pcDNA-GGCX plasmid significantly promoted BMSC cell proliferation, increased calcified nodule formation, inhibited adipogenic differentiation, enhanced ALP activity, elevated RUNX2, and OPN mRNA expressions, and upregulated TGFβ1, Smad2, and Smad7 expressions (p < 0.05).
- ITCH (E3 ubiquitin-protein ligase Itchy homolog) up-regulates SMAD2 by ubiquitination.
  Evidence (PMID 15350225; Homo sapiens): Itch promotes ubiquitination of smad2 and augments smad2 phosphorylation that requires an intact ligase activity of itch. Moreover, itch facilitates complex formation between tgf-beta receptor and smad2 and enhances tgf-beta-induced transcription.
- MYC (Myc proto-oncogene protein) down-regulates SMAD2 (indirect).
  Evidence (PMID 11804592; Homo sapiens; in cancer): Oncogenic c-myc promotes cell growth and cancer development partly by inhibiting the growth inhibitory functions of smads
- GREB1 (Protein GREB1) down-regulates the activity of SMAD2 by binding.
  Evidence (PMID 31462641; Homo sapiens, Hep-G2 cell): GREB1 is localized to the nucleus where it binds Smad2/3 in a competitive manner with p300 and inhibits TGFβ signaling, thereby promoting HepG2 HB cell proliferation. Binding of GREB1 to Smad2/3 inhibits transcription
- SKI (Ski oncogene) down-regulates the activity of SMAD2 by binding.
  Evidence (PMID 12793438; Homo sapiens, melanoma cell): The ski and snon protein family associate with and repress the activity of smad2, smad3, and smad4, three members of the tgf-fl signaling pathway
  Evidence (PMID 10575014; Homo sapiens): Smad2/3 interacts with c-ski through its c-terminal mh2 domain in a tgf-beta-dependent mannerc-ski is incorporated in the smad dna binding complex, interferes with the interaction of smad3 with a transcriptional co-activator, p300, and in turn recruits hdac. c-ski is thus a transcriptional co-repressor that links smads to hdac in tgf-beta signaling.
- SKIL (Ski-like protein) down-regulates the activity of SMAD2 by binding.
  Evidence (PMID 12793438; Homo sapiens): The ski and snon protein family associate with and repress the activity of smad2, smad3, and smad4, three members of the tgf-fl signaling pathway
  Evidence (PMID 10531062; Homo sapiens): Thus, SnoN can interact with Smad4 and Smad2 and inhibit their abilities to activate transcription.
- TUBB (Tubulin beta chain) down-regulates the activity of SMAD2 by binding.
  Evidence (PMID 17429065; Homo sapiens): Smad2/3 also binds to _-tubulin, which provides a negative regulatory mechanism controlling tgf-_ activity. the results showed that the mh2 domain of smad2 binds to _-tubulin with almost the same efficiency as the full-length (wild-type) smad2. Similar results were obtained for the smad3 binding to _-tubulin.
- TUBB (Tubulin beta chain) down-regulates SMAD2 by binding.
  Evidence (PMID 17429065; Homo sapiens): Smad2/3 also binds to _-tubulin, which provides a negative regulatory mechanism controlling tgf-_ activity. the results showed that the mh2 domain of smad2 binds to _-tubulin with almost the same efficiency as the full-length (wild-type) smad2. Similar results were obtained for the smad3 binding to _-tubulin.
- CTDSP1 (Carboxy-terminal domain RNA polymerase II polypeptide A small phosphatase 1) down-regulates the activity of SMAD2 by dephosphorylation at Ser245 (NQSMDTGsPAELSPT), Ser250 (TGSPAELsPTTLSPV), Thr220 (QSNYIPEtPPPGYIS), Ser255 (ELSPTTLsPVNHSLD).
  Evidence (PMID 17035229; Homo sapiens, HEK-293 cell): SCP1 Dephosphorylates Smad2/3 in the Linkers MAPK-mediated linker phosphorylation appears to have a dual role in Smad2/3 regulation. Mitogens and hyperactive Ras result in extracellular signal-regulated kinase (ERK)-mediated phosphorylation of Smad3 at Ser-204, Ser-208, and Thr-179 and of Smad2 at Ser-245/250/255 and Thr-220. Mutation of these sites increases the ability of Smad3 to activate target genes, suggesting that MAPK phosphorylation of Smad3 is inhibitory (11, 12). However, in contrast, ERK-dependent phosphorylation of Smad2 at Thr-8 enhances its transcriptional activity
- CTDSP2 (Carboxy-terminal domain RNA polymerase II polypeptide A small phosphatase 2) down-regulates the activity of SMAD2 by dephosphorylation at Ser250 (TGSPAELsPTTLSPV), Ser245 (NQSMDTGsPAELSPT), Thr220 (QSNYIPEtPPPGYIS), Ser255 (ELSPTTLsPVNHSLD).
  Evidence (PMID 17035229; Homo sapiens): Dephosphorylation of Smad2/3 Linkers by SCP2 and SCP3 MAPK-mediated linker phosphorylation appears to have a dual role in Smad2/3 regulation. Mitogens and hyperactive Ras result in extracellular signal-regulated kinase (ERK)-mediated phosphorylation of Smad3 at Ser-204, Ser-208, and Thr-179 and of Smad2 at Ser-245/250/255 and Thr-220. Mutation of these sites increases the ability of Smad3 to activate target genes, suggesting that MAPK phosphorylation of Smad3 is inhibitory (11, 12). However, in contrast, ERK-dependent phosphorylation of Smad2 at Thr-8 enhances its transcriptional activity
- CTDSPL (CTD small phosphatase-like protein) down-regulates the activity of SMAD2 by dephosphorylation at Ser245 (NQSMDTGsPAELSPT), Ser250 (TGSPAELsPTTLSPV), Thr220 (QSNYIPEtPPPGYIS), Ser255 (ELSPTTLsPVNHSLD).
  Evidence (PMID 17035229; Homo sapiens, HEK-293 cell): Dephosphorylation of Smad2/3 Linkers by SCP2 and SCP3 MAPK-mediated linker phosphorylation appears to have a dual role in Smad2/3 regulation. Mitogens and hyperactive Ras result in extracellular signal-regulated kinase (ERK)-mediated phosphorylation of Smad3 at Ser-204, Ser-208, and Thr-179 and of Smad2 at Ser-245/250/255 and Thr-220. Mutation of these sites increases the ability of Smad3 to activate target genes, suggesting that MAPK phosphorylation of Smad3 is inhibitory (11, 12). However, in contrast, ERK-dependent phosphorylation of Smad2 at Thr-8 enhances its transcriptional activity
- MTMR4 (Phosphatidylinositol-3,5-bisphosphate 3-phosphatase MTMR4) down-regulates SMAD2 by dephosphorylation.
  Evidence (PMID 20061380; Homo sapiens): Here we demonstrate that myotubularin-related protein 4 (mtmr4), a fyve domain-containing dual-specificity protein phosphatase (dsp), attenuates tgfbeta signaling by reducing the phosphorylation level of r-smads in early endosomes.
- PPM1A (Protein phosphatase 1A) down-regulates the activity of SMAD2 by dephosphorylation.
  Evidence (PMID 25026293; Homo sapiens): All of these results lead to the conclusion that PPM1A inhibits the TGF-β-induced the activity of Smad2, Smad3 and transcriotional responses, whereas depletion of PPM1A enhances the activation of TGF-β/Smads signaling in bladder cancer cells. Protein phosphatase PPM1A has been reported to dephosphorylate TGF-β-activated Smad2/3, thus inhibiting the TGF-β signaling pathway.
  Evidence (PMID 16751101; Homo sapiens): Ppm1a dephosphorylates and promotes nuclear export of tgfbeta-activated smad2/3; these results suggest that phospho-smad2 is a direct substrate of mg2+-dependent ppm1a. in conclusion, ppm1a is a bona fide phosphatase that directly dephosphorylates the critical sxs motif of r-smads.
- PPM1A (Protein phosphatase 1A) down-regulates SMAD2 by dephosphorylation.
  Evidence (PMID 16751101; Homo sapiens): Ppm1a dephosphorylates and promotes nuclear export of tgfbeta-activated smad2/3; these results suggest that phospho-smad2 is a direct substrate of mg2+-dependent ppm1a. in conclusion, ppm1a is a bona fide phosphatase that directly dephosphorylates the critical sxs motif of r-smads.
- EBNA1 (Epstein-Barr nuclear antigen 1, Human herpesvirus 4 strain B95-8) down-regulates the quantity of SMAD2 by destabilization (indirect).
  Evidence (PMID 17486072; Homo sapiens, nasopharyngeal carcinoma cell): The studies described above show that SMAD2 protein levels are reduced by EBNA1 with consequent attenuation of SMAD2 activation in response to TGFβ1. This analysis confirmed the stability of the EBNA1 protein and revealed that the SMAD2 protein is more rapidly degraded in Ad/AH cells expressing EBNA1 as compared to the control cells.
- ARAF (Serine/threonine-protein kinase A-Raf) destabilizes SMAD2 by phosphorylation.
  Evidence (PMID 23591895; Homo sapiens): Araf promotes Smad2 linker phosphorylation through S253. In this study, we demonstrate that Araf can directly bind to and phosphorylate the linker of Smad2, leading to degradation of activated Smad2.
- CAMK2A (Calcium/calmodulin-dependent protein kinase type II subunit alpha) down-regulates SMAD2 by phosphorylation at Ser240 (SDQQLNQsMDTGSPA), Ser260 (TLSPVNHsLDLQPVT), Ser110 (SFSEQTRsLDGRLQV); target in SMAD2/SMAD4.
  Evidence (PMID 11027280; Homo sapiens): Smad2 is a target substrate for cam kinase ii in vitro at serine-110, -240, and -260. furthermore, cam kinase ii blocked nuclear accumulation of a smad2 and induced smad2-smad4 hetero-oligomerization independently of tgfbeta receptor activation, while preventing tgfbeta-dependent smad2-smad3 interactions.
  Evidence (PMID 11027280; Homo sapiens): Smad2 is a target substrate for cam kinase ii in vitro at serine-110, -240, and -260. furthermore, cam kinase ii blocked nuclear accumulation of a smad2 and induced smad2-smad4 hetero-oligomerization independently of tgfbeta receptor activation, while preventing tgf-beta-dependent smad2-smad3 interactions.
- CDK2 (Cyclin-dependent kinase 2) down-regulates the activity of SMAD2 by phosphorylation at Thr8 (MSSILPFtPPVVKRL).
  Evidence (PMID 19201832; Homo sapiens): Moreover, CDK2 is the predominant CDK that phosphorylates Smad2 on T8 in myeloma cells, leading to inhibition of Smad2-Smad4 association that precludes transcriptional regulation by Smad2. Moreover, CDK2 is the predominant cyclin-dependent kinase that phosphorylates Smad2 on T8 in myeloma cells, leading to inhibition of Smad2-Smad4 association that precludes transcriptional regulation by Smad2.
- ERK1/2 (protein family: MAPK3, MAPK1) down-regulates SMAD2 by phosphorylation.
  Evidence (PMID 10197981; Homo sapiens, lung, breast): These results suggest that oncogenic ras, acting through mek1 and erk kinases, induces the phosphorylation of smad2 and smad3
- MAPK1 (Mitogen-activated protein kinase 1) down-regulates SMAD2 by phosphorylation.
  Evidence (PMID 10197981; Homo sapiens): These results suggest that oncogenic ras, acting through mek1 and erk kinases, induces the phosphorylation of smad2 and smad3
- MAPK11 (Mitogen-activated protein kinase 11) down-regulates SMAD2 by phosphorylation.
  Evidence (PMID 20820849; Homo sapiens): Smads can also be phosphorylated in the linker region most prominently by the action of mitogen-activated protein (map) kinaseslinker region phosphorylation can prevent nuclear translocation of smads and inhibit tgf-_ signalling, potentially leading to oncogenesis.
- MAPK3 (Mitogen-activated protein kinase 3) down-regulates SMAD2 by phosphorylation.
  Evidence (PMID 10197981; Homo sapiens): These results suggest that oncogenic ras, acting through mek1 and erk kinases, induces the phosphorylation of smad2 and smad3
- PAK4 (Serine/threonine-protein kinase PAK 4) destabilizes SMAD2 by phosphorylation at Ser465 (SPSVRCSsMS).
  Evidence (PMID 23934187; Homo sapiens): In addition, PAK4 phosphorylates Smad2 on Ser465, leading to the degradation of Smad2 through ubiquitin-proteasome-dependent pathway under hepatocyte growth factor (HGF) stimulation.
- SMURF2 (E3 ubiquitin-protein ligase SMURF2) destabilizes SMAD2 by polyubiquitination.
  Evidence (PMID 11016919; Homo sapiens, HEK-293 cell): The ability of Smurf2 to promote Smad2 destruction required the HECT catalytic activity of Smurf2 and depended on the proteasome-dependent pathway. Consistent with these results, Smurf2 potently reduced the transcriptional activity of Smad2.
- RANBP3 (Ran-binding protein 3) down-regulates the activity of SMAD2 by relocalization.
  Evidence (PMID 19289081; Homo sapiens): RanBP3 directly recognizes dephosphorylated Smad2/3, which results from the activity of nuclear Smad phosphatases, and mediates nuclear export of Smad2/3 in a Ran-dependent manner.
  Evidence (PMID 20704570; Homo sapiens): Importantly, PPM1A facilitates the interaction of dephosphorylated Smad2/3 with RanBP3, a nuclear export factor [75]. As a result, PPM1A-mediated dephosphorylation of Smad2/3 promotes nuclear export of Smad2/3 and shuts off TGF-_-induced anti-proliferative and transcriptional responses
- NEDD4L (E3 ubiquitin-protein ligase NEDD4-like) down-regulates SMAD2 by ubiquitination.
  Evidence (PMID 19917253; Homo sapiens): Through its ww domain, nedd4l specifically recognizes a tgf-beta-induced phosphothr-protyr motif in the linker region, resulting in smad2/3 polyubiquitination and degradation
- NEDD4L (E3 ubiquitin-protein ligase NEDD4-like) down-regulates the activity of SMAD2 by ubiquitination.
  Evidence (PMID 19917253; Homo sapiens): Through its ww domain, nedd4l specifically recognizes a tgf-beta-induced phosphothr-protyr motif in the linker region, resulting in smad2/3 polyubiquitination and degradation
- RNF111 (E3 ubiquitin-protein ligase Arkadia) destabilizes SMAD2 by ubiquitination.
  Evidence (PMID 17341133; Mus musculus, C2C12 cell, myoblast): Arkadia represses the expression of myoblast differentiation markers through degradation of ski and the ski-bound smad complex in c2c12 myoblastsarkadia bound smad2/3 via ski to induce the ubiquitination of smad2/3. These results suggest that arkadia targets ski-bound, inactive phospho-smad2/3 to regulate positively myostatin/tgf-beta signaling.
- RNF111 (E3 ubiquitin-protein ligase Arkadia) down-regulates the activity of SMAD2 by ubiquitination.
  Evidence (PMID 17341133; Mus musculus, C2C12 cell, myoblast): Arkadia represses the expression of myoblast differentiation markers through degradation of ski and the ski-bound smad complex in c2c12 myoblasts. Arkadia bound smad2/3 via ski to induce the ubiquitination of smad2/3. These results suggest that arkadia targets ski-bound, inactive phospho-smad2/3 to regulate positively myostatin/tgf-beta signaling.
- SMURF (protein family: SMURF2, SMURF1) down-regulates the activity of SMAD2 by ubiquitination.
  Evidence (PMID 11016919; Homo sapiens, HEK-293 cell): The ability of smurf2 to promote smad2 destruction required the hect catalytic activity of smurf2 and depended on the proteasome-dependent pathway.
- SMURF2 (E3 ubiquitin-protein ligase SMURF2) down-regulates the activity of SMAD2 by ubiquitination.
  Evidence (PMID 11016919; Homo sapiens, HEK-293 cell): The ability of smurf2 to promote smad2 destruction required the hect catalytic activity of smurf2 and depended on the proteasome-dependent pathway.